Automatic matches of the figure's words to Homo sapiens gene names (unchecked): GAPDH, CS, TKT, PGD

Caption: The purple coloration of enzyme names indicates a significant upregulation from the S1 to S3 stage in the synthesis of amino acids, and blue indicates a significant downregulation. The log2 transformed values of DEGs based on transcripts per kilobase (TPM) value of unigenes of the enzymes are also indicated as changing from blue to red (low to high) across the S1, S2, and S3 developmental stages. The log2 transformed values of amino acids are indicated as changing from blue to red (low to high) across the S1, S2, and S3 developmental stages.
Paper: Amino acids profiling and transcriptomic data integration demonstrates the dynamic regulation of amino acids synthesis in the leaves of Cyclocarya paliurus. Zhaokui Du, et al. PeerJ. 2022;10:e13689. PMC9266588, F3
Pathway figure: Amino acid biosynthesis in Cyclocarya paliurus
